hsa-miR-1206
Organism: Homo sapiens
Identifier: MIMAT0005870

Regulation collected from pathway and interaction resources:
1. TP53 (Cellular tumor antigen p53) induces transcription of hsa-miR-1206 [TransmiR; PMID 24256616]